AMP biosynthesis via salvage pathway in Lactobacillus acidophilus (strain ATCC 700396 / NCK56 / N2 / NCFM)

Class: Purine metabolism

Sub-pathway: AMP from ADP
Step 1 of 1: Adenylate kinase, gene adk (LBA0312), UniProt Q5FM70, EC 2.7.4.3
  AMP + ATP = 2 ADP [RHEA:12973]
  Location: Cytoplasm
  Function: Catalyzes the reversible transfer of the terminal phosphate group between ATP and AMP. Plays an important role in cellular energy homeostasis and in adenine nucleotide metabolism.
  Evidence for the pathway: by sequence model

Sub-pathway: AMP from adenine
Step 1 of 1: Adenine phosphoribosyltransferase, gene apt (LBA1242), UniProt Q5FJP9, EC 2.4.2.7
  AMP + diphosphate = 5-phospho-alpha-D-ribose 1-diphosphate + adenine [RHEA:16609]
  Location: Cytoplasm
  Evidence for the pathway: by sequence model
